# other gpcrs orphan
Organism: Homo sapiens
Source: GPCRdb, functional category of intercellular communication
Parent category: receptor

Members (6):
GPR107, GPR137, GPR143, GPR157, TMEM116, TPRA1